Model Exported from COBRA Toolbox (BioModels BIOMD0000001089): genome-scale metabolic model of an unnamed organism

The model has 1088 reactions, 1129 metabolites and 558 genes. Metabolites by compartment: cytosol 1018, extracellular space 111.

Subsystems (reactions, genes):
- Cytosol 0: 901, 418
- Reactions with no subsystem: 79, 134
- Extracellular 0: 77, 70
- Exchange and demand reactions: 31, 0

Biomass reaction BIOMASS_LM: 30.651 H2O + 5e-05 CoA + 30.651 ATP + 5e-05 NAD + 5e-05 Riboflavin + 5e-05 Fe2+ + 5e-05 Zn2+ + 5e-05 Mg + 5e-05 Thiamin + 5e-05 K+ + 5e-05 fe3 + 5e-05 Mn2+ + 5e-05 Co2+ + 5e-05 Cl- + 5e-05 FAD + 5e-05 Folate + 5e-05 Sulfate + 5e-05 Ca2+ + 0.0735 Lipid + 0.0112 LTA + 0.1327 PG + 0.1303 POLYS + 2.7752 Protein + 0.0887 DNA + 0.216 RNA => 30.651 H+ + 30.651 ADP + 30.651 Phosphate + BIOMASS_LM